Leucine
Pimephales promelas, Comparative Toxicogenomics Database, MeSH D007930

Effects on cell and tissue processes:
- [N-(1,3-dimethylbutyl)-N'-phenyl-p-phenylenediamine quinone affects amino acid metabolic process] which results in decreased abundance of Leucine, in Liver (PMID 37451416)
- [N-(1,3-dimethylbutyl)-N'-phenyl-p-phenylenediamine quinone affects amino acid metabolic process] which results in increased abundance of Leucine, in Gills (PMID 37451416)
